MNXR203904: reaction in the MetaNetX namespace

Reaction: (2R)-hydroxy-4-methylpentanoate (MNXM1106763) [side 1] = (2R)-hydroxy-4-methylpentanoate (MNXM1106763) [side 2]
Mass and charge balanced. Transport between compartments.
Compounds:
- (2R)-hydroxy-4-methylpentanoate (MNXM1106763; chebi:55535), C6H11O3, charge -1, SMILES CC(C)C[C@@H](O)C(=O)[O-]

The same reaction in each source database:
- VMH 2HXIC_Lt1e: 2-Hydroxy-Isocaproate [extracellular] => 2-Hydroxy-Isocaproate [cytosol]
- VMH 2HXIC_Lt2e: 2-Hydroxy-Isocaproate [cytosol] => 2-Hydroxy-Isocaproate [extracellular]
